Arhgap28 (MGI:MGI:2147003)
GO-CAM causal activity model. Organism: Mus musculus.

Annotated activities:
- Arhgap28 has GTPase activator activity [PMID 25211221]
- Arhgap28 acts causally upstream of or within negative regulation of stress fiber assembly [PMID 25211221]
- Arhgap28 acts causally upstream of or within obsolete negative regulation of GTP binding [PMID 25211221]